B3GNT5 (Lactosylceramide 1,3-N-acetyl-beta-D-glucosaminyltransferase, Q9BYG0), Homo sapiens
============================================================

Lipid metabolism enzyme curated in SwissLipids (SLP:000000768). Curated reactions: 2.

- UDP-N-acetyl-alpha-D-glucosamine + beta-D-galactosyl-(1->4)-N-acetyl-beta-D-glucosaminyl-(1->3)-beta-D-galactosyl-(1->4)-beta-D-glucosyl-(11)-ceramide => UDP + N-acetyl-beta-D-glucosaminyl-(1->3)-beta-D-galactosyl-(1->4)-N-acetyl-beta-D-glucosaminyl-(1->3)-beta-D-galactosyl-(1->4)-beta-D-glucosyl-(11)-ceramide + H+ [RHEA:23005]
- UDP-N-acetyl-alpha-D-glucosamine + Lactosyl ceramide (d18:1(4E)) => UDP + N-acetyl-beta-D-glucosaminyl-(1->3)-beta-D-galactosyl-(1->4)-beta-D-glucosyl-(11)-ceramide + H+ [RHEA:13906]